MNXR200921: reaction in the MetaNetX namespace

Reaction: adenosine 3',5'-bisphosphate + 2 H(+) + malonyl-4'-phosphopantetheine = malonyl-CoA + H2O
Mass and charge balanced.

The same reaction in each source database:
- Rhea 67468: malonyl-CoA + H2O = malonyl-4'-phosphopantetheine + adenosine 3',5'-bisphosphate + 2 H(+)
